microRNA: hsa-miR-7159-5p
Species: Homo sapiens
Database: miRTarBase
Content: experimentally tested microRNA to target interactions; genes are those of the organism named

Weak evidence from HITS-CLIP, PMID 19536157 (9):
- BACE1 (beta-secretase 1)
- DMRT2 (doublesex and mab-3 related transcription factor 2)
- GDE1 (glycerophosphodiester phosphodiesterase 1)
- MAZ (MYC associated zinc finger protein)
- RHOH (ras homolog family member H)
- SOX1 (SRY-box transcription factor 1)
- TGFBR2 (transforming growth factor beta receptor 2)
- TLK1 (tousled like kinase 1)
- TRIM17 (tripartite motif containing 17)

Weak evidence from HITS-CLIP, PMID 23313552 (7):
BAHD1, COL4A1, MCFD2, NEGR1, SOD2, TIMM29, ZFP64

Weak evidence from HITS-CLIP, PMID 23824327 (20):
- MYBPC1 (myosin binding protein C1)
- SOX4 (SRY-box transcription factor 4)
- TET1 (tet methylcytosine dioxygenase 1)
- TREM1 (triggering receptor expressed on myeloid cells 1)
- SPN (sialophorin)
- FBXL16 (F-box and leucine rich repeat protein 16)
- ZNF652 (zinc finger protein 652)
- INTU (inturned planar cell polarity protein)
- TCF7L2 (transcription factor 7 like 2)
- TNRC6C (trinucleotide repeat containing adaptor 6C)
- POLG (DNA polymerase gamma, catalytic subunit)
- NUP42 (nucleoporin 42)
- ZNF208 (zinc finger protein 208)
- KCNMB4 (potassium calcium-activated channel subfamily M regulatory beta subunit 4)
- NPTX1 (neuronal pentraxin 1)
- ITGA1 (integrin subunit alpha 1)
- FAM89A (family with sequence similarity 89 member A)
- CD226 (CD226 molecule)
- GRK3 (G protein-coupled receptor kinase 3)
- MCTS1 (MCTS1 re-initiation and release factor)

Weak evidence from HITS-CLIP, PMID 24906430 (1):
- NMRK1 (nicotinamide riboside kinase 1)

Weak evidence from HITS-CLIP, PMID 28735896 (1):
RGS2

Weak evidence from PAR-CLIP, PMID 20371350 (10):
CREBZF EIF1AX ID4 QSER1 REST SP1 TXNRD1 UQCRFS1 YTHDF1 ZNF678

Weak evidence from PAR-CLIP, PMID 21572407 (11):
- PRICKLE2 (prickle planar cell polarity protein 2)
- DDX3X (DEAD-box helicase 3 X-linked)
- ATG2B (autophagy related 2B)
- TPRG1L (tumor protein p63 regulated 1 like)
- RSRC1 (arginine and serine rich coiled-coil 1)
- RPL37 (ribosomal protein L37)
- CSNK1A1 (casein kinase 1 alpha 1)
- GJD3 (gap junction protein delta 3)
- GAS1 (growth arrest specific 1)
- ING1 (inhibitor of growth family member 1)
- SUB1 (SUB1 regulator of transcription)

Weak evidence from PAR-CLIP, PMID 22012620 (8):
GJB7, IGF1, JARID2, KIAA1210, SYT4, TRIM4, XIAP, ZNF585B

Weak evidence from PAR-CLIP, PMID 22100165 (2):
- CASTOR2 (cytosolic arginine sensor for mTORC1 subunit 2)
- FZD5 (frizzled class receptor 5)

Weak evidence from PAR-CLIP, PMID 23446348 (3):
PNMA2, TSC22D3, UBE2D3

Weak evidence from PAR-CLIP, PMID 23592263 (5):
- HDLBP (high density lipoprotein binding protein)
- NCK2 (NCK adaptor protein 2)
- TM9SF1 (transmembrane 9 superfamily member 1)
- TMEM37 (transmembrane protein 37)
- VMP1 (vacuole membrane protein 1)

Weak evidence from PAR-CLIP, PMID 24398324 (2):
ZNG1A, ZNG1E

Weak evidence from PAR-CLIP, PMID 26701625 (1):
BRD2

Weak evidence from PAR-CLIP, PMID 27292025 (5):
DGKH LSM4 RIMS4 SPINT2 TRMT112
